Genes whose expression is highly positively or negatively correlated with pfcrt or pfmdr1

Organism: Plasmodium falciparum 3D7
Source: Malaria Parasite Metabolic Pathways (MPMP)

Proteins in the map:
- PF3D7_0215700: DNA-directed RNA polymerase II subunit RPB2
- PF3D7_0422500: pre-mRNA-splicing helicase BRR2, putative
- PF3D7_0513300
- PF3D7_0623900: ribonuclease H2 subunit A, putative
- PF3D7_1126900: small nuclear ribonucleoprotein F, putative
- PF3D7_1421400: DNA-directed RNA polymerase III subunit RPC6, putative
- PF3D7_1427800: exosome complex exonuclease RRP41, putative
- PF3D7_1126000: threonine--tRNA ligase
- PF3D7_1130200: 60S ribosomal protein P0
- PF3D7_1332800: eukaryotic translation initiation factor 6, putative
- PF3D7_1367700: alanine--tRNA ligase
- PF3D7_1445100: histidine--tRNA ligase, putative
- PF3D7_1204300: eukaryotic translation initiation factor 5A
- PF3D7_1445300: ribosomal protein S29, mitochondrial, putative
- PF3D7_0819100: BRIX domain, putative
- PF3D7_0729400: ribosome biogenesis protein BRX1 homolog, putative
- PF3D7_0717900
- PF3D7_0729200: 1-cys peroxiredoxin
- PF3D7_0923800
- PF3D7_1438900: thioredoxin peroxidase 1
- PF3D7_0310300: phosphoglycerate mutase, putative
- PF3D7_1015900: enolase
- PF3D7_1033400: haloacid dehalogenase-like hydrolase
- PF3D7_1324900: L-lactate dehydrogenase
- PF3D7_1469600: acetyl-coa carboxylase
- PF3D7_1012400: hypoxanthine-guanine phosphoribosyltransferase
- PF3D7_0213400
- PF3D7_1114700: cyclin-dependent-like kinase clk3
- PF3D7_1201600: NIMA related kinase 3
- PF3D7_0923100
- PF3D7_0418200: eukaryotic translation initiation factor 3 subunit m, putative
- PF3D7_0823800: DnaJ protein, putative
- PF3D7_1307200: DnaJ protein, putative
- PF3D7_1250500: AP-3 complex subunit sigma, putative
- PF3D7_0606700: coatomer alpha subunit, putative
- PF3D7_0718000: dynein heavy chain, putative
- PF3D7_0903100: protein RER1, putative
- PF3D7_0103200
- PF3D7_0418500: trafficking protein particle complex subunit 3, putative
- PF3D7_0519200: V-type proton ATPase 16 kDa proteolipid subunit
- PF3D7_0523000
- PF3D7_0614300: major facilitator superfamily-related transporter, MFR1
- PF3D7_0709000: chloroquine resistance transporter
- PF3D7_0810200: ABC1 family, putative, ABCK1
- PF3D7_1037300: ADP, ATP carrier protein 1, aac1
- PF3D7_1132500: amino acid transporter, putative
- PF3D7_1347200: nucleoside transporter 1, NT1
- PF3D7_1354400
- PF3D7_1434000: CCR4-associated factor 16, putative
- PF3D7_1456800: V-type H(+)-translocating pyrophosphatase, putative, VP1
- PF3D7_1129900: apicomplexan amino acid transporter apiat4
- PF3D7_0617000: mitochondrial import receptor subunit TOM40, putative
- PF3D7_1454400: aminopeptidase P
- PF3D7_1471100: exported protein 2
- PF3D7_0720100: pre-rRNA-processing protein ESF2, putative
- PF3D7_1407300: pre-mRNA-splicing factor 38B, putative
- PF3D7_0409100
- PF3D7_0524900: S-adenosyl-l-methionine-dependent trna 4-demethylwyosine synthase, putative
- PF3D7_0610100: pre-mRNA-splicing factor SLU7, putative
- PF3D7_1207100
- PF3D7_1302600: deoxyhypusine hydroxylase
- PF3D7_1125300: DNA-directed RNA polymerase
- PF3D7_1307600: DNA-directed RNA polymerase subunit alpha, putative
- PF3D7_1450300
- PF3D7_0807100: parasite specific helicase 3
- PF3D7_1021500: ATP-dependent RNA helicase ROK1, putative
- PF3D7_0105900
- PF3D7_0610900: transcription elongation factor SPT5, putative
- PF3D7_0611400: swi/snf-related matrix-associated actin-dependent regulator of chromatin
- PF3D7_0617800: histone H2A
- PF3D7_0623600: splicing factor-like protein, putative
- PF3D7_0508700: pre-mRNA-processing ATP-dependent RNA helicase PRP5, putative
- PF3D7_1033600: pre-mRNA-splicing factor cef1, putative
- PF3D7_1422800: actin-related protein ARP4
- PF3D7_0111500: UMP-CMP kinase, putative
- PF3D7_0716800: eukaryotic translation initiation factor 3 subunit I, putative
- PF3D7_0716100: protein SDA1, putative
- PF3D7_0416100: glutamyl-tRNA(Gln) amidotransferase subunit A
- PF3D7_0420400: ribosome-recycling factor
- PF3D7_0309700: SECIS-binding protein 2, putative
- PF3D7_1446900: glutaminyl-peptide cyclotransferase, putative
- PF3D7_1017900: 26S proteasome regulatory subunit p55, putative
- PF3D7_0815700: apicoplast ubiquitin-like protein aubl
- PF3D7_1317000: U4/U6.U5 tri-snRNP-associated protein 2, putative
- PF3D7_0904600
- PF3D7_0413900: ubiquitin carboxyl-terminal hydrolase 13, putative
- PF3D7_0413600: 26S protease regulatory subunit 6B, putative; 26S proteasome AAA-ATPase subunit RPT3
- PF3D7_0314000
- PF3D7_1303500
- PF3D7_1352100: ABC transporter B family member 6, putative, ABCB6
- PF3D7_0614000: thiamine-phosphate synthase, putative
- PF3D7_1139700: adrenodoxin reductase, putative
- PF3D7_0413500: phosphoglucomutase-2
- PF3D7_1320800: dihydrolipoyllysine-residue succinyltransferase component of 2-oxoglutarate dehydrogenase complex
- PF3D7_0934700: UBX domain, putative
- PF3D7_1121900: 3-phosphoinositide-dependent protein kinase 1
- PF3D7_1123100: calcium-dependent protein kinase 7
- PF3D7_1414500: atypical protein kinase, ABC-1 family, putative
- PF3D7_1470600: RAP21
- PF3D7_1220300: cell cycle associated protein, putative
- PF3D7_0806600: kinesin-like protein, putative
- PF3D7_1252200: chitinase
- PF3D7_0813200: CS domain protein, putative
- PF3D7_1033500: WD repeat-containing protein 70, putative
- PF3D7_1123200: F-box protein FBXL2, putative
- PF3D7_0921600: tetratricopeptide repeat protein, putative
- PF3D7_1309400: HORMA domain protein, putative
- PF3D7_1344100

Category: Genetic Information Processing > Translation
